Creatinine Degradation (MetaCyc pathway class)

ModelSEED biochemistry holds 10 reactions in this class.

Broader classes: Amine and Polyamine Degradation; Degradation/Utilization/Assimilation

Pathways whose reactions all fall in this class (3):
- creatinine degradation I (4 reactions)
- creatinine degradation II (5 reactions)
- creatinine degradation III (3 reactions)